MNXR199590: reaction in the MetaNetX namespace

Reaction: a pyruvoyl-[pyruvoyl-carrier protein] (MNXM1563087) + H(+) (MNXM1) + NADPH (MNXM738702) = an S-lactoyl-[pyruvoyl-carrier protein] (MNXM1563097) + NADP(+) (MNXM5)
Mass and charge balanced.
Compounds:
- a pyruvoyl-[pyruvoyl-carrier protein] (MNXM1563087; metacycM:Pyruvoyl-Pyruvoyl-Carrier-Proteins), C17H27N3O10PS*2, charge -1, SMILES [*]N[C@@H](COP(=O)([O-])OCC(C)(C)[C@@H](O)C(=O)NCCC(=O)NCCSC(=O)C(C)=O)C([*])=O
- H(+) (MNXM1; mnx:PROTON), H, charge 1, SMILES [H+]
- NADPH (MNXM738702; chebi:57783), C21H26N7O17P3, charge -4, SMILES NC(=O)C1=CN([C@@H]2O[C@H](COP(=O)([O-])OP(=O)([O-])OC[C@H]3O[C@@H](N4C=NC5=C4N=CN=C5N)[C@H](OP(=O)([O-])[O-])[C@@H]3O)[C@@H](O)[C@H]2O)C=CC1
- an S-lactoyl-[pyruvoyl-carrier protein] (MNXM1563097; metacycM:S-Lactoyl-Pyruvoyl-Carrier-Proteins), C17H29N3O10PS*2, charge -1, SMILES [*]N[C@@H](COP(=O)([O-])OCC(C)(C)[C@@H](O)C(=O)NCCC(=O)NCCSC(=O)[C@H](C)O)C([*])=O
- NADP(+) (MNXM5; chebi:58349), C21H25N7O17P3, charge -3, SMILES NC(=O)C1=CC=C[N+]([C@@H]2O[C@H](COP(=O)([O-])OP(=O)([O-])OC[C@H]3O[C@@H](N4C=NC5=C4N=CN=C5N)[C@H](OP(=O)([O-])[O-])[C@@H]3O)[C@@H](O)[C@H]2O)=C1

The same reaction in each source database:
- MetaCyc RXN-22854: an S-lactoyl-[pyruvoyl-carrier protein] + NADP+ <= a pyruvoyl-[pyruvoyl-carrier protein] + NADPH + H+
